ursodoxicoltaurine
Danio rerio, Comparative Toxicogenomics Database, MeSH C031655

Effects on cell and tissue processes:
- [Cadmium affects metabolic process] which results in decreased abundance of ursodoxicoltaurine, in Intestines (PMID 39288879)
- [[Cadmium co-treated with [Polypropylenes results in increased abundance of Microplastics]] affects metabolic process] which results in decreased abundance of ursodoxicoltaurine, in Intestines (PMID 39288879)
